Ligand: Androstenedione (made or released through CYP17A1)
Organism: Homo sapiens

Receptors in cell-cell communication lists:
1. AR (Androgen receptor): listed by CellChatDB v2, CellPhoneDB v5; Androstenedione signalling; non-protein signaling; Signaling by Steroids; ligand-receptor